Reaction: H2O + Sialyl-alpha-(2,3)-lactose <-> Lactose + 2,7-Anhydro-alpha-N-acetylneuraminic acid (SABIO-RK)
MetaNetX Reaction: MNXR131739

Streptococcus pneumoniae: exo-alpha-sialidase (EC 3.2.1.18), nanB (Q54727). Source: Three Streptococcus pneumoniae sialidases: three different products (PMID 21244006).
  Sialyl-alpha-(2,3)-lactose + H2O => Lactose + 2,7-Anhydro-alpha-N-acetylneuraminic acid; pH 7, 22 °C; Km(Sialyl-alpha-(2,3)-lactose) 0.00239 ± 0.00019 M, kcat 0.9417 ± 0.1067 s^-1
  Sialyl-alpha-(2,3)-lactose + H2O => Lactose + 2,7-Anhydro-alpha-N-acetylneuraminic acid; inhibited by 2-Deoxy-2,3-dehydro-N-acetylneuraminic acid; rate law Inhibition; pH 7, 22 °C; Ki(2-Deoxy-2,3-dehydro-N-acetylneuraminic acid) 0.0003 M